Pathway: chorismate biosynthesis
Organism: Tolumonas auensis (strain DSM 9187 / NBRC 110442 / TA 4)

Class: Metabolic intermediate biosynthesis

Sub-pathway: chorismate from D-erythrose 4-phosphate and phosphoenolpyruvate
Step 2 of 7: 3-dehydroquinate synthase, gene aroB (Tola_2616), UniProt C4LB07, EC 4.2.3.4
  7-phospho-2-dehydro-3-deoxy-D-arabino-heptonate = 3-dehydroquinate + phosphate [RHEA:21968]
  Cofactors: Co(2+), Zn(2+), NAD(+)
  Location: Cytoplasm
  Function: Catalyzes the conversion of 3-deoxy-D-arabino-heptulosonate 7-phosphate (DAHP) to dehydroquinate (DHQ).
  Evidence for the pathway: by sequence model
Step 3 of 7: 3-dehydroquinate dehydratase, gene aroQ (Tola_2528), UniProt C4LAE7, EC 4.2.1.10
  3-dehydroquinate = 3-dehydroshikimate + H2O [RHEA:21096]
  Evidence for the pathway: by sequence model
Step 4 of 7: Shikimate dehydrogenase (NADP(+)), gene aroE (Tola_0160), UniProt C4L7Z1, EC 1.1.1.25
  shikimate + NADP(+) = 3-dehydroshikimate + NADPH + H(+) [RHEA:17737]
  Function: Involved in the biosynthesis of the chorismate, which leads to the biosynthesis of aromatic amino acids. Catalyzes the reversible NADPH linked reduction of 3-dehydroshikimate (DHSA) to yield shikimate (SA).
  Evidence for the pathway: by sequence model
Step 5 of 7: Shikimate kinase, gene aroK (Tola_2617), UniProt C4LB08, EC 2.7.1.71
  shikimate + ATP = 3-phosphoshikimate + ADP + H(+) [RHEA:13121]
  Cofactors: Mg(2+)
  Location: Cytoplasm
  Function: Catalyzes the specific phosphorylation of the 3-hydroxyl group of shikimic acid using ATP as a cosubstrate.
  Evidence for the pathway: by sequence model
Step 6 of 7: 3-phosphoshikimate 1-carboxyvinyltransferase, gene aroA (Tola_1365), UniProt C4LEG3, EC 2.5.1.19
  3-phosphoshikimate + phosphoenolpyruvate => 5-O-(1-carboxyvinyl)-3-phosphoshikimate + phosphate [RHEA:21256]
  Location: Cytoplasm
  Evidence for the pathway: by sequence model
Step 7 of 7: Chorismate synthase, gene aroC (Tola_2179), UniProt C4L8D2, EC 4.2.3.5
  5-O-(1-carboxyvinyl)-3-phosphoshikimate = chorismate + phosphate [RHEA:21020]
  Cofactors: FMNH2
  Evidence for the pathway: by sequence model
